Reaction: xanthotoxin + [Reduced NADPH---hemoprotein reductase] + O2 = 5-hydroxyxanthotoxin + [Oxidized NADPH---hemoprotein reductase] + H2O
Not balanced or not checked.
Compounds:
- xanthotoxin (MNXM4666; chebi:18358), C12H8O4, charge 0, SMILES COC1=C2OC(=O)C=CC2=CC2=C1OC=C2
- [Reduced NADPH---hemoprotein reductase] (MNXM728239; keggC:C03024)
- O2 (MNXM735438; chebi:15379), O2, charge 0, SMILES O=O
- 5-hydroxyxanthotoxin (MNXM5557; chebi:78326), C12H7O5, charge -1, SMILES COC1=C2OC(=O)C=CC2=C([O-])C2=C1OC=C2
- [Oxidized NADPH---hemoprotein reductase] (MNXM729103; keggC:C03161)
- H2O (WATER; mnx:WATER), H2O, charge 0, SMILES [H]O[H]

The same reaction in each source database:
- KEGG: Xanthotoxin + [Reduced NADPH---hemoprotein reductase] + Oxygen <=> 5-Hydroxyxanthotoxin + [Oxidized NADPH---hemoprotein reductase] + H2O

Names: indole-3-carbonyl nitrile 4-hydroxylase
EC numbers: 1.14.14.165 (indole-3-carbonyl nitrile 4-hydroxylase)
Source identifiers: KEGG R12858
MetaNetX MNXR199039
